SynGO synapse annotation of Cadm2
Organism: Rattus norvegicus
Type: Gene Ontology causal activity model
Rationale: Figure 4a: SynCAM 2 (CADM2) in enriched in synaptic plasma membrane biochemical fractions prepared from rat forebrain at P9 (as compared to e.g. synaptosomes). Figure 4b: confocal imaging of immunofluorescence labeling for SynCAM 2 (CADM2), GAD65 (GAD2) and PSD-95 (DLG4) in cultured hippocampal neurons from showed SynCAM 2 is localized to both inhibory and excitatory synapses. Figure 5, 6: Homophilic cell adhesive interactions of SynCAM 2, and heterophilic interactions with SynCAM 1, are shown by cell-cell contact analysis in HEK293 cells. Figure 7: Heterophilic SynCAM binding is mediated by the first two Ig-like domains and is controlled by N-glycosylation. Figure 8: SynCAM 1 and 2 coimmunoprecipitate in synaptosomes prepared from rat forebrain at P15. Figure 9: in mixed coculture assay of HEK 293 cells expressing SynCAM 1 or 2 seeded atop dissociated hippocampal cultures, SynCAM 1 and 2 recruit presynaptic marker proteins and engage each other in adhesive neuronal complexes.. Experimental description: most assays used brain tissue and cultures from rats: "For affinity chromatography on SynCAM extracellular domains, rat forebrain homogenate was prepared in homogenization buffer" "Electrophysiological analysis was performed in primary hippocampal cultures prepared from embryonic day 18 (E18) to E19 Sprague Dawley rats." "The indicated subcellular fractions were prepared from rat forebrain at P9." Overexpressed proteins were mouse species: "Sequences encoding full-length SynCAM 2 (splice product 2) (Biederer, 2006), SynCAM 3 (splice product 2), and SynCAM 4 were amplified from a mouse brain cDNA library prepared at 9-11 weeks of age (Clontech #639400)." antibody: "Antibodies against SynCAM 2 (YU524) and SynCAM 3 (YU525) were raised in rabbits against the peptides CKDVKYLKEEDANRKT and CHGDQTRIQEDPNGKT, respectively, corresponding to amino acid sequences in the second Ig-like domain of the mouse proteins with an N-terminal cysteine for coupling."

Annotated activities:
1. activity of Cadm2 [PMID 18003830]
   part of: synaptic membrane adhesion (occurs in glutamatergic synapse (part of hippocampal formation)) [PMID 18003830]
2. activity of Cadm2 [PMID 18003830]
   part of: synaptic membrane adhesion (occurs in GABA-ergic synapse (part of hippocampal formation)) [PMID 18003830]
3. activity of Cadm2 [PMID 18003830]
   part of: synaptic membrane adhesion (occurs in forebrain) [PMID 18003830]

Gene products: Cadm2